1-pentyl-3-(1-naphthoyl)indole
Homo sapiens, Comparative Toxicogenomics Database, MeSH C552597

1-pentyl-3-(1-naphthoyl)indole binds to protein:
- CNR1, CNR2, HTR2B, TSPO (PMID 27449567)

1-pentyl-3-(1-naphthoyl)indole results in increased activity of protein:
- CNR1, CNR2 (PMID 27779402)
- CASP9 (PMID 31730886)

1-pentyl-3-(1-naphthoyl)indole metabolite results in increased activity of protein:
- CNR1, CNR2 (PMID 27779402)

1-pentyl-3-(1-naphthoyl)indole results in decreased activity of protein:
- KCNH2 (PMID 27449567)

Interactions in context:
- 1-pentyl-3-(1-naphthoyl)indole metabolite promotes the reaction [ARRB2 protein binds to CNR1 protein] (PMID 27779402)
- 1-pentyl-3-(1-naphthoyl)indole metabolite promotes the reaction [ARRB2 protein binds to CNR2 protein] (PMID 27779402)
- 1-pentyl-3-(1-naphthoyl)indole promotes the reaction [ARRB2 protein binds to CNR1 protein] (PMID 27779402, 31192526)
- 1-pentyl-3-(1-naphthoyl)indole promotes the reaction [ARRB2 protein binds to CNR2 protein] (PMID 27779402, 31192526)
- Rimonabant inhibits the reaction [1-pentyl-3-(1-naphthoyl)indole promotes the reaction [ARRB2 protein binds to CNR1 protein]] (PMID 27779402)
- Rimonabant inhibits the reaction [1-pentyl-3-(1-naphthoyl)indole promotes the reaction [ARRB2 protein binds to CNR2 protein]] (PMID 27779402)
- 1-pentyl-3-(1-naphthoyl)indole analog inhibits the reaction [3-(2-hydroxy-4-(1,1-dimethylheptyl)phenyl)-4-(3-hydroxypropyl)cyclohexanol binds to and results in increased activity of CNR1 protein] (PMID 27429655)
- 1-pentyl-3-(1-naphthoyl)indole analog inhibits the reaction [[3-(2-hydroxy-4-(1,1-dimethylheptyl)phenyl)-4-(3-hydroxypropyl)cyclohexanol binds to and results in increased activity of CNR1 protein] inhibits the reaction [Colforsin results in increased chemical synthesis of Cyclic AMP]] (PMID 27429655)
- 1-pentyl-3-(1-naphthoyl)indole binds to and results in increased activity of CNR1 protein (PMID 29963207)
- 1-pentyl-3-(1-naphthoyl)indole inhibits the reaction [3-(2-hydroxy-4-(1,1-dimethylheptyl)phenyl)-4-(3-hydroxypropyl)cyclohexanol binds to CNR1 protein] (PMID 27527584)
- Rimonabant inhibits the reaction [1-pentyl-3-(1-naphthoyl)indole results in increased activity of CNR1 protein] (PMID 27779402)
- 1-pentyl-3-(1-naphthoyl)indole analog inhibits the reaction [3-(2-hydroxy-4-(1,1-dimethylheptyl)phenyl)-4-(3-hydroxypropyl)cyclohexanol binds to and results in increased activity of CNR2 protein] (PMID 27429655)
- 1-pentyl-3-(1-naphthoyl)indole analog inhibits the reaction [[3-(2-hydroxy-4-(1,1-dimethylheptyl)phenyl)-4-(3-hydroxypropyl)cyclohexanol binds to and results in increased activity of CNR2 protein] inhibits the reaction [Colforsin results in increased chemical synthesis of Cyclic AMP]] (PMID 27429655)
- 1-pentyl-3-(1-naphthoyl)indole binds to and results in increased activity of CNR2 protein (PMID 29963207)
- 1-pentyl-3-(1-naphthoyl)indole inhibits the reaction [3-(2-hydroxy-4-(1,1-dimethylheptyl)phenyl)-4-(3-hydroxypropyl)cyclohexanol binds to CNR2 protein] (PMID 23537664, 27527584)
- 1-pentyl-3-(1-naphthoyl)indole metabolite inhibits the reaction [3-(2-hydroxy-4-(1,1-dimethylheptyl)phenyl)-4-(3-hydroxypropyl)cyclohexanol binds to CNR2 protein] (PMID 23537664)
- Rimonabant inhibits the reaction [1-pentyl-3-(1-naphthoyl)indole results in increased activity of CNR2 protein] (PMID 27779402)
- CYP2C9 protein alternative form results in increased metabolism of 1-pentyl-3-(1-naphthoyl)indole (PMID 29522717)
- 1-pentyl-3-(1-naphthoyl)indole analog inhibits the reaction [lysophosphatidylinositol binds to and results in increased activity of GPR55 protein] (PMID 27429655)
- 1-pentyl-3-(1-naphthoyl)indole inhibits the reaction [Serotonin binds to and results in increased activity of HTR2B protein] (PMID 27449567)

Effects on cell and tissue processes:
- 1-pentyl-3-(1-naphthoyl)indole results in increased apoptotic process, in Spleen, Cell Line (PMID 32050487)
- 1-pentyl-3-(1-naphthoyl)indole affects the reaction [[[CNR1 protein affects the susceptibility to Colforsin] which affects cAMP metabolic process] which affects the abundance of Cyclic AMP], in CHO Cells (PMID 27527584)
- 1-pentyl-3-(1-naphthoyl)indole affects the reaction [[[CNR2 protein affects the susceptibility to Colforsin] which affects cAMP metabolic process] which affects the abundance of Cyclic AMP], in CHO Cells (PMID 27527584)
- 1-pentyl-3-(1-naphthoyl)indole results in decreased cellular metabolic process, in Placenta, Trophoblasts, Cell Line, Tumor (PMID 31730886)
- 1-pentyl-3-(1-naphthoyl)indole affects cellular response to toxic substance, in MCF-7 Cells (PMID 23494106)
- 1-pentyl-3-(1-naphthoyl)indole affects cellular response to toxic substance, in Mouth Mucosa, Epithelial Cells, Cell Line, Tumor (PMID 23494106)
- 1-pentyl-3-(1-naphthoyl)indole results in increased cysteine-type endopeptidase activity, in Placenta, Trophoblasts, Cell Line, Tumor (PMID 31730886)
- AM 281 inhibits the reaction [1-pentyl-3-(1-naphthoyl)indole results in increased cysteine-type endopeptidase activity], in Placenta, Trophoblasts, Cell Line, Tumor (PMID 31730886)
- benzyloxycarbonylvalyl-alanyl-aspartyl fluoromethyl ketone inhibits the reaction [1-pentyl-3-(1-naphthoyl)indole results in increased cysteine-type endopeptidase activity], in Placenta, Trophoblasts, Cell Line, Tumor (PMID 31730886)
- iodopravadoline inhibits the reaction [1-pentyl-3-(1-naphthoyl)indole results in increased cysteine-type endopeptidase activity], in Placenta, Trophoblasts, Cell Line, Tumor (PMID 31730886)
- 1-pentyl-3-(1-naphthoyl)indole analog inhibits the reaction [[lysophosphatidylinositol binds to and results in increased activity of GPR55 protein] which results in increased desensitization of G protein-coupled receptor signaling pathway by arrestin], in CHO Cells (PMID 27429655)
- [1-pentyl-3-(1-naphthoyl)indole results in increased negative regulation of mitotic cell cycle] which results in increased G2/M transition of mitotic cell cycle, in Placenta, Trophoblasts, Cell Line, Tumor (PMID 31730886)
- 1-pentyl-3-(1-naphthoyl)indole results in increased micronucleus organization, in Spleen, Cell Line (PMID 32050487)
- [1-pentyl-3-(1-naphthoyl)indole results in increased negative regulation of mitotic cell cycle] which results in decreased mitotic S phase, in Placenta, Trophoblasts, Cell Line, Tumor (PMID 31730886)
- 1-pentyl-3-(1-naphthoyl)indole results in increased negative regulation of mitotic cell cycle, in Placenta, Trophoblasts, Cell Line, Tumor (PMID 31730886)
- 1-pentyl-3-(1-naphthoyl)indole results in decreased response to estrogen, in Bone Marrow, Cell Line (PMID 23494106)
- [NADP results in increased xenobiotic metabolic process] which results in increased hydroxylation of 1-pentyl-3-(1-naphthoyl)indole, in Microsomes, Liver (PMID 27421777)
